Pathway: tetrahydrofolate interconversion
Organism: Chloroflexus aurantiacus (strain ATCC 29364 / DSM 637 / Y-400-fl)

Class: One-carbon metabolism

Member: Formate--tetrahydrofolate ligase, gene fhs (Chy400_2847), UniProt B9LKW0, EC 6.3.4.3
  (6S)-5,6,7,8-tetrahydrofolate + formate + ATP = (6R)-10-formyltetrahydrofolate + ADP + phosphate [RHEA:20221]
  Evidence for the pathway: by sequence model
Member: Bifunctional protein FolD, gene folD (Chy400_3541), UniProt B9LD23, EC 1.5.1.5, 3.5.4.9
  (6R)-5,10-methylene-5,6,7,8-tetrahydrofolate + NADP(+) = (6R)-5,10-methenyltetrahydrofolate + NADPH [RHEA:22812]
  (6R)-5,10-methenyltetrahydrofolate + H2O = (6R)-10-formyltetrahydrofolate + H(+) [RHEA:23700]
  Function: Catalyzes the oxidation of 5,10-methylenetetrahydrofolate to 5,10-methenyltetrahydrofolate and then the hydrolysis of 5,10-methenyltetrahydrofolate to 10-formyltetrahydrofolate.
  Evidence for the pathway: by sequence model
Member: Serine hydroxymethyltransferase, gene glyA (Chy400_2744), UniProt B9LKK8, EC 2.1.2.1
  (6R)-5,10-methylene-5,6,7,8-tetrahydrofolate + glycine + H2O = (6S)-5,6,7,8-tetrahydrofolate + L-serine [RHEA:15481]
  Cofactors: pyridoxal 5'-phosphate
  Location: Cytoplasm
  Function: Catalyzes the reversible interconversion of serine and glycine with tetrahydrofolate (THF) serving as the one-carbon carrier. This reaction serves as the major source of one-carbon groups required for the biosynthesis of purines, thymidylate, methionine, and other important biomolecules. Also exhibits THF-independent aldolase activity toward beta-hydroxyamino acids, producing glycine and aldehydes, via a retro-aldol mechanism.
  Evidence for the pathway: by sequence model
